Pathway figure: I2 imidazoline receptor modulation protects aged SAMP8 mice against cognitive decline by suppressing the calcineurin pathway
Paper: I2 imidazoline receptor modulation protects aged SAMP8 mice against cognitive decline by suppressing the calcineurin pathway. Foteini Vasilopoulou, et al. GeroScience. 2021 Apr;43(2):965-983. PMC8110656, F8
Candidate Homo sapiens genes, from OCR of the figure and alias matching: GFAP, BAD, BAX, GSK3B
Candidate Mus musculus genes, from OCR of the figure and alias matching: Gfap, Bad, Bax, Gsk3b

Caption: Graphical abstract showing molecular changes in CaN signaling after treatment with B06
